A drug

## Efficacy
- Anti-inflammatory, Antipruritic

Name of this drug: Dry distillation tar of defatting soybean
KEGG drug D08734
Also called: Glyteer (TN)

## Classification
- Therapeutic category of drugs in Japan > 2  Agents affecting individual organs > 26  Epidermides > 264  Analgesics, anti-itchings, astringents, anti-inflammatory agents > 2649  Others

## Comment
- Therapeutic category: 2649
- Product: D08734<JP>
- Product (mixture): D08733<JP>

## Cross-references
- PubChem: 96025417
